Cholesterol synthesis pathway centered on SQLE
Targeting squalene epoxidase in the treatment of metabolic-related diseases: current research and future directions. Mingzhu Chen, et al. PeerJ. 2024;12(NA). PMC11587872, F1

This figure illustrates the simplified cholesterol biosynthesis pathway with a focus on SQLE. The pathway features key rate-limiting enzymes, including HMGCR and SQLE. HMGCR catalyzes the conversion of HMG-CoA to MVA. SQLE first converts squalene to 2,3-epoxysqualene. This intermediate then undergoes further enzymatic reactions to eventually produce cholesterol. When lanosterol synthase activity is low, SQLE diverts 2,3-epoxysqualene to dioxidosqualene, which is then converted to 24(S),25-epoxylanosterol and subsequently to 24(S),25-epoxycholesterol. 24(S),25-Epoxycholesterol binds to LXR, activating it and leading to the upregulation of ABCA1, which enhances cholesterol efflux
